Pathway figure: Mechanism of n-3 PUFA-mediated neuroprotection
Paper: Omega-3 Fatty Acids Protect the Brain against Ischemic Injury by Activating Nrf2 and Upregulating Heme Oxygenase 1. Meijuan Zhang, et al. J Neurosci. 2014 Jan 29;34(5):1903-1915. PMC3905150, F10
Automatic matches of the figure's words to Homo sapiens gene names (unchecked): PLA2G3, PLA2G2F, PLA2G6, PLA2G10, PLA2G7, PLA2G4C, PLA2G2D, KEAP1, PLA2G2C, PLA2G1B, PLA2G2A, HMOX1, PLA2G4A, PLA2G5, PLA2G12A, CUL3, PLA2G12B, PLA2G2E, PLA2G4D

Caption: Potential mechanism of n-3 PUFA-mediated neuroprotection. 1, Under physiological conditions, Nrf2 is physically “locked” with Keap1, which leads to proteasomal degradation of Nrf2 via the Cul3 (E3)-dependent pathway. 2, Under oxidative stress conditions, such as brain ischemia and reperfusion, lipid oxidation produces α,β-unsaturated carbonyl electrophiles. n-3 PUFA-derived 4-HHE is more powerful than n-6 PUFA-derived 4-HNE in electrophilicity. 3, Four-HHE covalently reacts with cysteine residues of Keap1, which causes conformational changes in Keap1, setting Nrf2 free. 4, Nrf2 then accumulates, translocates into the nucleus, and binds the antioxidant response element (ARE) of phase 2 genes, leading to upregulation of HO-1 and other enzymes. 5, HO-1 protects the brain against ischemic damage by breaking down heme into biliverdin (antioxidative) and carbon monoxide (CO; anti-inflammatory), reducing calcium overload and positive feedback on HO-1 expression. C, Cysteines; Cul3, cullin3; PLA2, phospholipase A2; Ub, ubiquitin.
